IMP biosynthesis via salvage pathway in Methanocella arvoryzae (strain DSM 22066 / NBRC 105507 / MRE50)

Class: Purine metabolism

Sub-pathway: IMP from hypoxanthine
Step 1 of 1: Hypoxanthine/guanine phosphoribosyltransferase, gene hpt (UNCMA_14320), UniProt Q0W496, EC 2.4.2.8
  IMP + diphosphate = hypoxanthine + 5-phospho-alpha-D-ribose 1-diphosphate [RHEA:17973]
  GMP + diphosphate = guanine + 5-phospho-alpha-D-ribose 1-diphosphate [RHEA:25424]
  Location: Cytoplasm
  Function: Catalyzes a salvage reaction resulting in the formation of IMP that is energically less costly than de novo synthesis.
  Evidence for the pathway: by sequence model
